Reaction catalysed:
- D-threonine = acetaldehyde + glycine
- D-allo-threonine = acetaldehyde + glycine
Rhea reactions: D-threonine = acetaldehyde + glycine (RHEA:15257); D-allo-threonine = acetaldehyde + glycine (RHEA:20073)
Cofactors recorded on its proteins: pyridoxal 5'-phosphate (1), Mn(2+) (1), Co(2+) (1), Ni(2+) (1), Mg(2+) (1)

Swiss-Prot proteins (1 in 1 organisms):
- Arthrobacter sp: O82872

This is EC 4.1.2.42, D-threonine aldolase.
Other names: DTA; low specificity D-threonine aldolase
Class: Lyases (EC 4.-.-.-) > Carbon-carbon lyases (EC 4.1.-.-) > Aldehyde-lyases (EC 4.1.2.-)
Comments:
- Activated by divalent metal cations (e.g. Co(2+), Ni(2+), Mn(2+) or Mg(2+)).
- The reaction is reversible, which can lead to the interconversion of D-threonine and D-allo-threonine.
- Several other D-beta-hydroxy-alpha-amino acids, such as D-beta-phenylserine, D-beta-hydroxy-alpha-aminovaleric acid and D-beta-3,4-dihydroxyphenylserine, can also act as substrate.
